Type: protein
Organism: Homo sapiens

Targets:
- [this protein] down-regulates CCNA1 (indirect). PMID 12226744
- [this protein] down-regulates CCNA2 (indirect). PMID 12226744
- [this protein] down-regulates CDC6 (indirect). PMID 12226744
- [this protein] down-regulates E2F1 (indirect). PMID 12226744
- [this protein] up-regulates the activity of SMARCA2 by binding. PMID 10078207
- [this protein] up-regulates the activity of SMARCA4 by binding. PMID 10078207
- [this protein] is a component of Brain-specific SWI/SNF SMARCA2 variant (complex). PMID 11790558
- [this protein] is a component of Brain-specific SWI/SNF SMARCA4 variant (complex). PMID 11790558
- [this protein] is a component of Embryonic stem cell-specific SWI/SNF (complex). PMID 19279220
- [this protein] is a component of Muscle cell-specific SWI/SNF ARID1A variant (complex). PMID 11073988
- [this protein] is a component of Muscle cell-specific SWI/SNF ARID1B variant (complex). PMID 11073988
- [this protein] is a component of Muscle cell-specific SWI/SNF SMARCA4 variant (complex). PMID 11073988
- [this protein] is a component of Neural progenitor-specific SWI/SNF (complex). PMID 25195934
- [this protein] is a component of SWI/SNF ACTL6A-ARID1A-SMARCA2 variant (complex). PMID 30397315
- [this protein] is a component of SWI/SNF ACTL6B varian (complex). PMID 30397315
- [this protein] is a component of SWI/SNF complex (complex). PMID 15627498
- [this protein] increases the expression of CSF1 by transcriptional regulation (indirect). PMID 16267391

Regulator: SMARCB1
Identifier: Q12824
Protein name: SWI/SNF-related matrix-associated actin-dependent regulator of chromatin subfamily B member 1